MNXR177208: RXN-8380.c

Reaction: hydrogen sulfide (MNXM1366460) + elemental sulfur (MNXM2820) = Polysulfides (MNXM680730)
Not balanced or not checked.
Compounds:
- hydrogen sulfide (MNXM1366460; chebi:29919), HS, charge -1, SMILES [H][S-]
- elemental sulfur (MNXM2820; chebi:33403)
- Polysulfides (MNXM680730; seedM:cpd27903)

The same reaction in each source database:
- ModelSEED rxn24874 (RXN-8380.c): H2S + Elemental-Sulfur = H+ + Polysulfides
